Reaction: S-adenosyl-L-homocysteine (MNXM1102167) + (E)-2-(methoxycarbonylmethyl)but-2-enedioate (MNXM1368170) = (S)-S-adenosyl-L-methionine (MNXM1363766) + trans-aconitate (MNXM728255)
Mass and charge balanced.
Compounds:
- S-adenosyl-L-homocysteine (MNXM1102167; chebi:57856), C14H20N6O5S, charge 0, SMILES NC1=NC=NC2=C1N=CN2[C@@H]1O[C@H](CSCC[C@H]([NH3+])C(=O)[O-])[C@@H](O)[C@H]1O
- (E)-2-(methoxycarbonylmethyl)but-2-enedioate (MNXM1368170; chebi:57469), C7H6O6, charge -2, SMILES COC(=O)C/C(=C\C(=O)[O-])C(=O)[O-]
- (S)-S-adenosyl-L-methionine (MNXM1363766; chebi:142094), C15H23N6O5S, charge 1, SMILES C[S@@+](CC[C@H]([NH3+])C(=O)[O-])C[C@H]1O[C@@H](N2C=NC3=C2N=CN=C3N)[C@H](O)[C@@H]1O
- trans-aconitate (MNXM728255; chebi:15708), C6H3O6, charge -3, SMILES O=C([O-])/C=C(\CC(=O)[O-])C(=O)[O-]

The same reaction in each source database:
- SABIO-RK: S-Adenosyl-L-methionine + trans-Aconitate = S-Adenosyl-L-homocysteine + (E)-2-(Methoxycarbonylmethyl)butenedioate

Names: trans-aconitate 3-methyltransferase
EC numbers: 2.1.1.145 (trans-aconitate 3-methyltransferase)
Source identifiers: SABIO-RK 5357
MetaNetX MNXR195882
